TAF6: innate immunity interactions
Curated in InnateDB. Organism: Homo sapiens.

APP interacts with TAF6 (physical association). protein array, PMID 21832049
TAF6 interacts with EGR1 (physical association; TAF6 dna). chromatin immunoprecipitation assay, monocyte, peripheral blood, PMID 19374776; chromatin immunoprecipitation assay, prostate cancer cell line, PMID 19032775
TAF6 interacts with NR3C1 (physical association; TAF6 rna). anti bait coimmunoprecipitation, epithelial cell, bronchial epithelial cell line, PMID 21148795